A KEGG ortholog group

[Functional classification]
- KEGG Orthology (KO) > Not Included in Pathway or Brite > Poorly characterized > Function unknown

The ortholog described above: uncharacterized protein
KEGG ortholog K07118

[Genes in model organisms]
- Bacillus subtilis subsp. subtilis 168: ywnB
- Pseudomonas aeruginosa PAO1: PA0741

[Cross-references]
- COG: COG2910
